SynGO synapse annotation of Epha7
Organism: Rattus norvegicus
Type: Gene Ontology causal activity model
Rationale: Fig. 4, Fig. 6 and Fig. 7: The localization of EphA7 has been demonstrated to be in dendritic spines by EM immunostaining in CA1 stratum radiatum (Fig. 4), on CA3 pyramidal cell (Fig. 6) and in rat cerebellar cortex (Fig. 7) Literal: "In the hippocampus, as well as in the cerebellar cortex, the most frequent and obvious cell surface immunostaining was associated with dendritic spines, notably their PSDs (Figs. 4A-C, 7A,B)" "Occasional cell surface labeling was also found on the plasma membrane of pyramidal, granule, or Purkinje cell bodies and dendritic shafts. This labeling sometimes involved PSDs of synapses directly on somata (Fig. 6D,F) or dendritic shafts (Fig. 4D-F)," "On rare occasions, two dendritic spines, one labeled and one unlabeled, formed synapses with a single unlabeled axon terminal. Generally, the labeled synapses were qualified as asymmetric, since they showed a prominent PSD." 9/11/2017 Pim - Literal: "In the hippocampus, as well as in the cerebellar cortex, the most frequent and obvious cell surface immunostaining was associated with dendritic spines, notably their PSDs (Figs. 4A-C, 7A,B).". Experimental description: Immunohistochemistry followed by EM analysis was performed on rat brain. Literal from M&M" "IHC was carried out on brain sections from three adult male Sprague-Dawley rats (250-300 g, Charles River)." Literal from Results section: "Therefore, EM was performed only on sections from rat brain."
Gene products: Epha7

Annotated activities:
1. activity of Epha7 [PMID 26780036]
   occurs in: postsynaptic density membrane (part of Schaffer collateral - CA1 synapse) [PMID 26780036]

2. activity of Epha7 [PMID 26780036]
   occurs in: postsynaptic density membrane (part of hippocampal mossy fiber to CA3 synapse) [PMID 26780036]

3. activity of Epha7 [PMID 26780036]
   occurs in: postsynaptic density membrane (part of glutamatergic synapse (part of hippocampal formation)) [PMID 26780036]

4. activity of Epha7 [PMID 26780036]
   occurs in: postsynaptic density membrane (part of glutamatergic synapse (part of cerebral cortex)) [PMID 26780036]

5. activity of Epha7 [PMID 26780036]
   occurs in: postsynaptic density membrane (part of glutamatergic synapse (part of cerebellum)) [PMID 26780036]